Pathway figure: Schematic diagram depicts endothelial Heg1 modulating hepatocyte lipid metabolism via the TGFB/BMP-WNT signaling axis
Paper: Liver Endothelial Heg1 Signal Limits Hepatic Steatosis via Wnt-Mediated Fatty Acid Oxidation in Hepatocytes. Xiyun Rao, et al. Cell Mol Gastroenterol Hepatol. 2026;20(9). PMC13264197, F11
Automatic matches of the figure's words to Homo sapiens gene names (unchecked): HEG1, WNT2, WNT9B, RSPO3, TG, ECH1, ACADL, HADH

Caption: A schematic diagram depicts endothelial Heg1 modulating hepatocyte lipid metabolism via the TGFβ/BMP-WNT signaling axis. Endothelial Heg1 functions as a receptor that senses extracellular cues to potentiate TGFβ/BMP signaling, thereby sustaining the transcription of Wnt2, Wnt9b, and Rspo3. These endothelial-derived WNT ligands engage WNT receptors on hepatocytes to activate WNT signaling. In hepatocytes, WNT pathway activation upregulates PPARα, which in turn induces the expression of FAO enzymes. Deletion of Heg1 in liver ECs dampens TGFβ/BMP signaling and reduces transcription of Wnt2, Wnt9b, and Rspo3. The diminished secretion of these WNT ligands wakens hepatocyte WNT signaling, leading to reduced PPARα expression and suppression of downstream FAO gene programs. Consequently, impaired FAO capacity predisposes the liver to TG accumulation and lipid droplet (LD) formation, thereby promoting hepatic steatosis under metabolic stress. SD, standard deviation; TGFβ, transforming growth factor β
